A human disease entry

## Genes
  GPC4 (glypican 4)

## Pathways
  Wnt signaling pathway (hsa04310)

## Networks
  IgSF CAM signaling (nt06546)

This disease is Keipert syndrome.
KEGG disease H02326
Also called: Nasodigitoacoustic syndrome
Category: Congenital malformation

Keipert syndrome (KPTS) is a rare, X-linked disorder characterized by craniofacial and digital abnormalities and variable learning difficulties and sensorineural deafness. It has been reported that pathogenic variants in GPC4 cause this disease.

## Classification
  Human diseases in ICD-11 classification > 20 Developmental anomalies > Multiple developmental anomalies or syndromes > LD2H  Syndromic genetic deafness
  Pathway-based classification of diseases > Cellular processes > nt06546  IgSF CAM signaling

## Cross-references
  ICD-11: LD2H.Y
  MeSH: C538337
  OMIM: 301026

## References
  Amor DJ et al. Keipert syndrome (Nasodigitoacoustic syndrome) is X-linked and maps to Xq22.2-Xq28. Am J Med Genet A 143A:2236-41 (2007) doi:10.1002/ajmg.a.31917
  Amor DJ et al. Pathogenic Variants in GPC4 Cause Keipert Syndrome. Am J Hum Genet 104:914-924 (2019) doi:10.1016/j.ajhg.2019.02.026
